Category: Hyperactive behavior
Organism: Homo sapiens
Source: DisGeNet, disease

Members (32):
- ADCY1, ADCY8, ADORA2A, BCHE, CALCA, CCK, CNTNAP2, CRHR1, DISC1, DRD1, DRD2, DRD3, FOS, GABBR1, GCG, GIT1, GRIA1, GRIA2, HTR2A, HTR2C, IL2, MAP6, NGF, NPPC, NPS, NPY, NTRK2, NTS, OXT, SLC6A3, SNCG, TH